MNXR112830: R09406

Reaction: aflatoxin M1 + H(+) + O2 + NADPH = aflatoxin M1 8,9-epoxide + NADP(+) + H2O
Mass and charge balanced.
Compounds:
- aflatoxin M1 (MNXM10605; chebi:78576), C17H12O7, charge 0, SMILES COC1=C2C3=C(C(=O)CC3)C(=O)OC2=C2C(=C1)O[C@H]1OC=C[C@@]21O
- H(+) (MNXM1; mnx:PROTON), H, charge 1, SMILES [H+]
- O2 (MNXM735438; chebi:15379), O2, charge 0, SMILES O=O
- NADPH (MNXM738702; chebi:57783), C21H26N7O17P3, charge -4, SMILES NC(=O)C1=CN([C@@H]2O[C@H](COP(=O)([O-])OP(=O)([O-])OC[C@H]3O[C@@H](N4C=NC5=C4N=CN=C5N)[C@H](OP(=O)([O-])[O-])[C@@H]3O)[C@@H](O)[C@H]2O)C=CC1
- aflatoxin M1 8,9-epoxide (MNXM15768; chebi:78577), C17H12O8, charge 0, SMILES COC1=C2C3=C(C(=O)CC3)C(=O)OC2=C2C(=C1)O[C@H]1O[C@@H]3O[C@@H]3[C@@]21O
- NADP(+) (MNXM5; chebi:58349), C21H25N7O17P3, charge -3, SMILES NC(=O)C1=CC=C[N+]([C@@H]2O[C@H](COP(=O)([O-])OP(=O)([O-])OC[C@H]3O[C@@H](N4C=NC5=C4N=CN=C5N)[C@H](OP(=O)([O-])[O-])[C@@H]3O)[C@@H](O)[C@H]2O)=C1
- H2O (WATER; mnx:WATER), H2O, charge 0, SMILES [H]O[H]
EC numbers: 1.14.14.1 (unspecific monooxygenase)

The same reaction in each source database:
- KEGG R09406: Aflatoxin M1 + Oxygen + NADPH + H+ <=> Aflatoxin-M1-8,9-epoxide + H2O + NADP+
- ModelSEED rxn16243 (R09406): NADPH + O2 + H+ + Aflatoxin M1 = H2O + NADP + Aflatoxin-M1-8,9-epoxide
- VMH HMR_7019: O2 + h + Nicotinamide adenine dinucleotide phosphate - reduced + Aflatoxin M1 => Water + Nicotinamide adenine dinucleotide phosphate + Aflatoxin-M1-8,9-Epoxide
